Category: Intermediate filaments
Organism: Homo sapiens
Source: HPA subcellular, main location

Members (67):
1. ACTMAP, ADAMTS3, APOBEC3C, C12orf54, C19orf25, C1orf141, DES, EPPK1, EVPL, FAIM2, FAM118A, FAM174B, GFAP, INA, KATNAL2, KBTBD11, KRT13, KRT14, KRT15, KRT16, KRT17, KRT19, KRT23, KRT35, KRT4, KRT5, KRT6A, KRT6B, KRT6C, KRT74, KRT8, KRT80, NEFM, NES, NRAP, PAFAH1B3, PGM2, PTPN18, PTPRE, RBM23, RUNDC3B, RWDD4, S100A8, SESTD1, SFRP2, SLC10A3, SLC25A48, SRMS, STX19, SYCE1L
2. SYNM, TBC1D16, TMEM81, TRIM29, TRIM32, TTC4, UAP1L1, USP47, VIM, WDR37, ZFP36, ZFTA, ZIK1, ZKSCAN5, ZNF189, ZNF573, ZNF774